akt-1
Caenorhabditis elegans, iPTMnet

Note: the organism is that of the substrates

Substrates (phosphorylation sites) (1):
- osm-9 (Ion transport domain-containing protein): T10 (RLIMS-P); PMID 27824033
